References for The Voltage-gated Proton Channel (VPC) Family (TC 1.A.51)
============================================================

and DeCoursey TE. (2015). The Voltage-Gated Proton Channel: A Riddle, Wrapped in a Mystery, inside an Enigma. Biochemistry. 54(21):3250-68.
Bennett, A.L. and I.S. Ramsey. (2017). CrossTalk opposing view: proton transfer in Hv1 utilizes a water wire, and does not require transient protonation of a conserved aspartate in the S1 transmembrane helix. J. Physiol. 595: 6797-6799.
Boonamnaj, P. and P. Sompornpisut. (2018). Insight into the Role of the Hv1 C-Terminal Domain in Dimer Stabilization. J Phys Chem B. [Epub: Ahead of Print]
Castillo K., Pupo A., Baez-Nieto D., Contreras GF., Morera FJ., Neely A., Latorre R. and Gonzalez C. (2015). Voltage-gated proton (Hv1) channels, a singular voltage sensing domain. FEBS Lett. 589(22):3471-8.
Chamberlin A., Qiu F., Rebolledo S., Wang Y., Noskov SY. and Larsson HP. (2014). Hydrophobic plug functions as a gate in voltage-gated proton channels. Proc Natl Acad Sci U S A. 111(2):E273-82.
Chanda, B., and F. Bezanilla (2008). A common pathway for charge transport through voltage-sensing domains. Neuron 57: 345-51.
Chaves, G., C. Derst, A. Franzen, Y. Mashimo, R. Machida, and B. Musset. (2016). Identification of an HV 1 Voltage-Gated Proton Channel in Insects. FEBS J. [Epub: Ahead of Print]
Cherny, V.V., B. Musset, D. Morgan, S. Thomas, S.M.E. Smith, and T.E. DeCoursey. (2020). Engineered high-affinity zinc binding site reveals gating configurations of a human proton channel. J Gen Physiol 152:.
Cherny, V.V., D. Morgan, B. Musset, G. Chaves, S.M. Smith, and T.E. DeCoursey. (2015). Tryptophan 207 is crucial to the unique properties of the human voltage-gated proton channel, hHV1. J Gen Physiol 146: 343-356.
Cherny, V.V., D. Morgan, S. Thomas, S.M.E. Smith, and T.E. DeCoursey. (2018). Histidine is crucial for ΔpH-dependent gating of the human voltage-gated proton channel, hH1. J Gen Physiol. [Epub: Ahead of Print]
De La Rosa, V. and I.S. Ramsey. (2018). Gating Currents in the Hv1 Proton Channel. Biophys. J. 114: 2844-2854.
DeCoursey, T.E. (2008). Voltage-gated proton channels: what's next? J. Physiol. 586: 5305-5324.
DeCoursey, T.E. (2024). Transcendent Aspects of Proton Channels. Annu. Rev. Physiol. 86: 357-377.
Demaurex, N. and A. El Chemaly. (2010). Physiological roles of voltage-gated proton channels in leukocytes. J. Physiol. 588: 4659-4665.
El Chemaly, A., V. Jaquet, Y. Cambet, A. Caillon, O. Cherpin, A. Balafa, K.H. Krause, and N. Demaurex. (2023). Discovery and validation of new Hv1 proton channel inhibitors with onco-therapeutic potential. Biochim. Biophys. Acta. Mol. Cell Res 1870: 119415. [Epub: Ahead of Print]
Fernández, M., J.J. Alvear-Arias, E.M. Carmona, C. Carrillo, A. Pena-Pichicoi, E.O. Hernandez-Ochoa, A. Neely, O. Alvarez, R. Latorre, J.A. Garate, and C. Gonzalez. (2023). Trapping Charge Mechanism in Hv1 Channels (Hv1). Int J Mol Sci 25:.
Fujiwara, Y., T. Kurokawa, and Y. Okamura. (2014). Long α helices projecting from the membrane as the dimer interface in the voltage-gated H+ channel. J Gen Physiol 143: 377-386.
Gianti, E., L. Delemotte, M.L. Klein, and V. Carnevale. (2016). On the role of water density fluctuations in the inhibition of a proton channel. Proc. Natl. Acad. Sci. USA 113: E8359-E8368.
Gonzalez, C., H.P. Koch, B.M. Drum, and H.P. Larsson. (2010). Strong cooperativity between subunits in voltage-gated proton channels. Nat Struct Mol Biol 17: 51-56.
Gonzalez, C., S. Rebolledo, M.E. Perez, and H.P. Larsson. (2013). Molecular mechanism of voltage sensing in voltage-gated proton channels. J Gen Physiol 141: 275-285.
Han, S., S. Applewhite, J. DeCata, S. Jones, J. Cummings, and S. Wang. (2023). Arachidonic acid reverses cholesterol and zinc inhibition of human voltage-gated proton channels. J. Biol. Chem. 104918. [Epub: Ahead of Print]
Han, S., S. Peng, J. Vance, K. Tran, N. Do, N. Bui, Z. Gui, and S. Wang. (2022). Structural dynamics determine voltage and pH gating in human voltage-gated proton channel. Elife 11:.
Hong, L., V. Singh, H. Wulff, and F. Tombola. (2015). Interrogation of the intersubunit interface of the open Hv1 proton channel with a probe of allosteric coupling. Sci Rep 5: 14077.
Huang, Z., T. Hu, S. Yang, X. Tian, and Z. Wu. (2023). Genetic responses to adding nitrates to improve hydrophilic yellow pigment in Monascus fermentation. Appl. Microbiol. Biotechnol. 107: 1341-1359.
Kawanabe, A., K. Takeshita, M. Takata, and Y. Fujiwara. (2023). ATP modulates the activity of the voltage-gated proton channel through direct binding interaction. J. Physiol. 601: 4073-4089.
Koch, H.P., T. Kurokawa, Y. Okochi, M. Sasaki, Y. Okamura, and H.P. Larsson. (2008). Multimeric nature of voltage-gated proton channels. Proc. Natl. Acad. Sci. USA 105: 9111-9116.
Lee, S.Y., J.A. Letts, and R. Mackinnon. (2008). Dimeric subunit stoichiometry of the human voltage-dependent proton channel Hv1. Proc. Natl. Acad. Sci. USA 105: 7692-7695.
Lee, S.Y., J.A. Letts, and R. MacKinnon. (2009). Functional reconstitution of purified human Hv1 H+ channels. J. Mol. Biol. 387: 1055-1060.
Li, D.M. and H. Sun. (1997). TEP1, encoded by a candidate tumor suppressor locus, is a novel protein tyrosine phosphatase regulated by transforming growth factor beta. Cancer Res 57: 2124-2129.
Li, Q., R. Shen, J.S. Treger, S.S. Wanderling, W. Milewski, K. Siwowska, F. Bezanilla, and E. Perozo. (2015). Resting state of the human proton channel dimer in a lipid bilayer. Proc. Natl. Acad. Sci. USA 112: E5926-5935.
Lishko, P.V., I.L. Botchkina, A. Fedorenko, and Y. Kirichok. (2010). Acid extrusion from human spermatozoa is mediated by flagellar voltage-gated proton channel. Cell 140: 327-337.
Mishra, A.K., A. Kumar, S. Yadav, M. Anand, B. Yadav, R. Nigam, S.K. Garg, and D.K. Swain. (2019). Functional insights into voltage gated proton channel (Hv1) in bull spermatozoa. Theriogenology 136: 118-130.
Mony, L., D. Stroebel, and E.Y. Isacoff. (2020). Dimer interaction in the Hv1 proton channel. Proc. Natl. Acad. Sci. USA 117: 20898-20907.
Morgan, D., B. Musset, K. Kulleperuma, S.M. Smith, S. Rajan, V.V. Cherny, R. Pomès, and T.E. Decoursey. (2013). Peregrination of the selectivity filter delineates the pore of the human voltage-gated proton channel hHV1. J Gen Physiol 142: 625-640.
Musset, B., M. Capasso, V.V. Cherny, D. Morgan, M. Bhamrah, M.J. Dyer, and T.E. DeCoursey. (2010). Identification of Thr29 as a critical phosphorylation site that activates the human proton channel Hvcn1 in leukocytes. J. Biol. Chem. 285: 5117-5121.
Nelson, R.D., G. Kuan, M.H. Saier, Jr., and M. Montal. (1999). Modular assembly of voltage-gated channel proteins: a sequence analysis and phylogenetic study. J. Mol. Microbiol. Biotechnol. 2: 281-287.
Okamura, Y., Y. Fujiwara, and S. Sakata. (2015). Gating mechanisms of voltage-gated proton channels. Annu. Rev. Biochem. 84: 685-709.
Okuda, H., Y. Yonezawa, Y. Takano, Y. Okamura, and Y. Fujiwara. (2016). Direct Interaction between the Voltage Sensors Produces Cooperative Sustained Deactivation in Voltage-gated H+ Channel Dimers. J. Biol. Chem. 291: 5935-5947.
Pathak, M.M., T. Tran, L. Hong, B. Joós, C.E. Morris, and F. Tombola. (2016). The Hv1 proton channel responds to mechanical stimuli. J Gen Physiol 148: 405-418.
Ramsey, I.S., M.M. Moran, J.A. Chong, and D.E. Clapham. (2006). A voltage-gated proton-selective channel lacking the pore domain. Nature 440: 1213-1216.
Ramsey, I.S., Y. Mokrab, I. Carvacho, Z.A. Sands, M.S. Sansom, and D.E. Clapham. (2010). An aqueous H+ permeation pathway in the voltage-gated proton channel Hv1. Nat Struct Mol Biol 17: 869-875.
Sakata, S. and Y. Okamura. (2018). Dynamic structural rearrangements and functional regulation of voltage-sensing phosphatase. J. Physiol. [Epub: Ahead of Print]
Sakata, S., M. Matsuda, A. Kawanabe, and Y. Okamura. (2017). Domain-to-domain coupling in voltage-sensing phosphatase. Biophys Physicobiol 14: 85-97.
Sakata, S., N. Miyawaki, T.J. McCormack, H. Arima, A. Kawanabe, N. Özkucur, T. Kurokawa, Y. Jinno, Y. Fujiwara, and Y. Okamura. (2016). Comparison between mouse and sea urchin orthologs of voltage-gated proton channel suggests role of S3 segment in activation gating. Biochim. Biophys. Acta. 1858: 2972-2983. [Epub: Ahead of Print]
Sanders, C.R. and J.M. Hutchison. (2018). Membrane properties that shape the evolution of membrane enzymes. Curr. Opin. Struct. Biol. 51: 80-91. [Epub: Ahead of Print]
Sasaki, M., M. Takagi, and Y. Okamura. (2006). A voltage sensor-domain protein is a voltage-gated proton channel. Science 312: 589-592.
Shabestari, A.N., S.S. Tamehri Zadeh, P. Zahmatkesh, L.Z. Baghdadabad, A. Mirzaei, R. Mashhadi, G. Mesbah, A. Khajavi, M. Akbarzadehmoallemkolaei, M. Khoshchehreh, R. Rahimnia, and S.M. Kazem Aghamir. (2023). The impact of conventional smoking versus electronic cigarette on the expression of , , and in rat prostate. Prostate Int 11: 76-82.
Shen, R., Y. Meng, B. Roux, and E. Perozo. (2022). Mechanism of voltage gating in the voltage-sensing phosphatase Ci-VSP. Proc. Natl. Acad. Sci. USA 119: e2206649119.
Smith, S.M., D. Morgan, B. Musset, V.V. Cherny, A.R. Place, J.W. Hastings, and T.E. Decoursey. (2011). Voltage-gated proton channel in a dinoflagellate. Proc. Natl. Acad. Sci. USA 108: 18162-18167.
Tombola, F., M.H. Ulbrich, and E.Y. Isacoff. (2008). The voltage-gated proton channel Hv1 has two pores, each controlled by one voltage sensor. Neuron. 58: 546-556.
Tombola, F., M.H. Ulbrich, and E.Y. Isacoff. (2009). Architecture and gating of Hv1 proton channels. J. Physiol. 587: 5325-5329.
Villalba-Galea, C.A. (2014). Hv1 Proton Channel Opening Is Preceded by a Voltage-independent Transition. Biophys. J. 107: 1564-1572.
Zhang, J., X. Chen, Y. Xue, N. Gamper, and X. Zhang. (2018). Beyond voltage-gated ion channels: Voltage-operated membrane proteins and cellular processes. J Cell Physiol. [Epub: Ahead of Print]
Zhang, L., X. Wu, X. Cao, K. Rao, and L. Hong. (2024). Trp207 regulation of voltage dependent activation of human H1 proton channel. J. Biol. Chem. 105674. [Epub: Ahead of Print]
Zhao, C. and F. Tombola. (2021). Voltage-gated proton channels from fungi highlight role of peripheral regions in channel activation. Commun Biol 4: 261.
Zhao, C., L. Hong, S. Riahi, V.T. Lim, D.J. Tobias, and F. Tombola. (2021). A novel Hv1 inhibitor reveals a new mechanism of inhibition of a voltage-sensing domain. J Gen Physiol 153:.